enabled by axin1 Drer
Organism: Danio rerio
Type: Gene Ontology causal activity model
Gene products: axin1

Activities:
1. activity of axin1 [mutant phenotype: PMID 22957046]
   part of: neural plate pattern specification [PMID 22957046]